Potassium inwardly-rectifying channel, subfamily J, member 16 (gene KCNJ16, UniProt Q0VD28, BMDBP02618)

Organism: Bos taurus
Type: enzyme
General function: Involved in inward rectifier potassium channel activity

Associated metabolites
Potassium